Organism: Homo sapiens
Source: DIANA-TarBase

Experimentally supported targets (90):
MORC3, DPM1, IPO5, PUM1, ACTR3B, KDM1A, ZNF451, NFKBIZ, SERBP1, CALM1, TM4SF1, CCNT2, MGA, AHNAK, STC1, PHLDA1, TMEM245, RCN2, TMEM33, SGMS2, PUM2, CELF1, CTNND1, FYRD1, ALG10B,
HERC4, SNX9, CHCHD2, AP3B1, CCND1, SH3RF1, CNBP, OLA1, ZNF844, ST3GAL3, AK4, CLDN11, FZD3, NEDD4, NKTR, UGT8, RPL23A, ARL1, SECISBP2L, DDX42, GUCY1A2, TNPO1, CIAPIN1, KBTBD2, CNOT8,
ACTN1, CRKL, EFNA5, SIGMAR1, PTX3, LPP, RAPH1, RICTOR, C22orf39, CAPZA1, JMJD1C, ZBTB41, NAMPT, CAMSAP2, KBTBD8, TBC1D22B, DNAJC3, USP25, MRPL3, RBMS1, SYS1, ACKR3, ZNF644, LRP1, RRP12,
FAR1, PRDX1, SMIM13, PLAT, DYNC1H1, MAT2A, SLC25A5, ZBED6, DDI2, UBE2C, ZNF567, TMEM106B, GOLM2, MYO1B, ASAP2

microRNA: hsa-miR-487a-3p
